Insulin and amino acid signaling pathway leading to the stimulation of translation initiation
Postnatal ontogeny of skeletal muscle protein synthesis in pigs,. T. A. Davis, et al. J Anim Sci. ;86(14 Suppl):E13-E18. PMC2640319, F1

Insulin and amino acid signaling pathway leading to the stimulation of translation initiation. Activation of the insulin signaling pathway is initiated by the binding of insulin to its receptor. This activates the insulin receptor and insulin receptor substrate-1 (IRS-1), followed by the activation of phosphoinositide-3 kinase (PI 3-K). Activated PI 3-K then stimulates the activation of phosphoinositide-dependent kinase 1 (PDK-1) and protein kinase B (PKB). Phosphorylation of PKB inactivates tuberous sclerosis complex 1/2 (TSC1/2), thereby inducing the activation of mammalian target of rapamycin (mTOR). Amino acids as well as insulin can activate mTOR, which exists in a complex with raptor and G protein β-subunit-like protein (GβL). Activated mTOR phosphorylates ribosomal protein S6 kinase 1 (S6K1) and eukaryotic initiation factor (eIF) 4E binding protein-1 (4EBP1). Phosphorylation of S6K1 enhances the activation of ribosomal subunit S6 (rpS6), which increases the translation of specific mRNA. Phosphorylated 4EBP1 releases eIF4E from an inactive eIF4E·4EBP1 complex, allowing the formation of the active eIF4G·eIF4E complex, which mediates the binding of mRNA to the 43S ribosomal complex. Insulin signaling can be attenuated by protein tyrosine phosphatase-1B (PTP-1B), which dephosphorylates the insulin receptor and IRS-1; phosphatase and tensin homologue deleted on chromosome 10 (PTEN), which inactivates PI 3-K; and protein phosphatase 2A (PP2A), which acts on PKB and S6K1. An increase in adenosine monophosphate (AMP) levels enhances AMP kinase activation, resulting in the activation of TSC1/2 complex and the decreased activation of mTOR.

Possible Homo sapiens genes, matched automatically to the figure's text: IRS1, PDK1, TSC1, TSC2, MTOR, PTEN, RPS6, EIF4E
